MNXR187383: reaction in the MetaNetX namespace

Reaction: a mature peptidoglycan strand with 1,6-anhydro-MurNAc terminus (MNXM1091358) + a nascent peptidoglycan (meso-DAP containing) with GlcNAc non-reducing terminus (MNXM166801) = a nascent peptidoglycan (meso-DAP containing) (MNXM166800)
Not balanced or not checked.
Compounds:
- a mature peptidoglycan strand with 1,6-anhydro-MurNAc terminus (MNXM1091358; seedM:cpd32570), C37H56N7O20*, charge -2, SMILES [*]O[C@H]1[C@H](O)[C@@H](NC(C)=O)[C@H](O[C@@H]2C3COC(O3)[C@H](NC(C)=O)[C@H]2O[C@H](C)C(=O)N[C@@H](C)C(=O)N[C@H](CCC(=O)N[C@@H](CCC[C@@H]([NH3+])C(=O)[O-])C(=O)N[C@H](C)C(=O)[O-])C(=O)[O-])O[C@@H]1CO
- a nascent peptidoglycan (meso-DAP containing) with GlcNAc non-reducing terminus (MNXM166801; metacycM:CPD-18808), C92H147N7O27P2, charge -4, SMILES CC(=O)N[C@H]1[C@H](O[C@H]2[C@H](O[C@H](C)C(=O)N[C@@H](C)C(=O)N[C@H](CCC(=O)N[C@@H](CCC[C@@H]([NH3+])C(=O)[O-])C(=O)N[C@H](C)C(=O)[O-])C(=O)[O-])[C@@H](NC(C)=O)[C@@H](OP(=O)([O-])OP(=O)([O-])OC/C=C(/C)CC/C=C(/C)CC/C=C(/C)CC/C=C(/C)CC/C=C(/C)CC/C=C(/C)CC/C=C(/C)CC/C=C(/C)CC/C=C(\C)CC/C=C(\C)CCC=C(C)C)O[C@@H]2CO)O[C@H](CO)[C@@H](O)[C@@H]1O
- a nascent peptidoglycan (meso-DAP containing) (MNXM166800; metacycM:CPD-18807), C129H203N14O47P2*, charge -6, SMILES [*]O[C@H]1[C@H](O)[C@@H](NC(C)=O)[C@H](O[C@H]2[C@H](O[C@H](C)C(=O)N[C@@H](C)C(=O)N[C@H](CCC(=O)N[C@@H](CCC[C@@H]([NH3+])C(=O)[O-])C(=O)N[C@H](C)C(=O)[O-])C(=O)[O-])[C@@H](NC(C)=O)[C@H](O[C@H]3[C@H](O)[C@@H](NC(C)=O)[C@H](O[C@H]4[C@H](O[C@H](C)C(=O)N[C@@H](C)C(=O)N[C@H](CCC(=O)N[C@@H](CCC[C@@H]([NH3+])C(=O)[O-])C(=O)N[C@H](C)C(=O)[O-])C(=O)[O-])[C@@H](NC(C)=O)[C@@H](OP(=O)([O-])OP(=O)([O-])OC/C=C(/C)CC/C=C(/C)CC/C=C(/C)CC/C=C(/C)CC/C=C(/C)CC/C=C(/C)CC/C=C(/C)CC/C=C(/C)CC/C=C(\C)CC/C=C(\C)CCC=C(C)C)O[C@@H]4CO)O[C@@H]3CO)O[C@@H]2CO)O[C@@H]1CO

The same reaction in each source database:
- ModelSEED rxn47317: a nascent peptidoglycan (meso-DAP containing) = a mature peptidoglycan strand with 1,6-anhydro-MurNAc terminus + a nascent peptidoglycan (meso-DAP containing) with GlcNAc terminus
